Organism: Homo sapiens
Assembly: Heterodimer

Components:
BRCA1 (Breast cancer type 1 susceptibility protein, UniProt P38398), 1 copy
BARD1 (BRCA1-associated RING domain protein 1, UniProt Q99728), 1 copy

Ligands: Zn(2+) (CHEBI:29105)
Disease: Hereditary breast and ovarian cancer syndrome [Orphanet:145]: An autosomal dominant inherited syndrome caused by mutations in the BRCA1 or BRCA2 genes. Patients are at high risk of developing breast cancer, particularly before the age of fifty, high risk of developing a second primary breast cancer, and high risk of developing both breast and ovarian cancer.
EC: 2.3.2.27
Reactome: R-HSA-5659802, R-HSA-5683809
hu.MAP: huMAP3_00528.1
Evidence: physical interaction evidence used in manual assertion (ECO:0000353); wwpdb:1jm7
References: PMID 11573085

Complex: BRCA1-BARD1 complex
Complex Portal accession: CPX-715

A ligase complex that catalyses monoubiquitylation of heterologous substrates (especially core nucleosome histones) and Lys-6-linked polyubiquitylation of itself and coordinates a diverse range of cellular pathways such as DNA damage repair, ubiquitination and transcriptional regulation to maintain genomic stability. Unusually, autopolyubiquitylation activates its ubiquitin ligase function >20-fold rather than marking the protein for degredation. Plays a central role in the control of the cell cycle in response to DNA damage. Is a subcomplex of at least three mutually exclusive complexes: BRCA1-A (CPX-4425), BRCA1-B (CPX-4426) and BRCA1-C (CPX-4441). Its E3 ligase activity is required for its tumor suppressor function.

Properties: Buried surface area ~ 2200 A2. Both BRCA1 and BARD1 form antiparallel alpha-helices flanking its RING domains and heterodimerize by formation of a four-helix bundle.

Gene Ontology: cellular response to DNA damage stimulus (GO:0006974); BRCA1-BARD1 complex (GO:0031436); ubiquitin-protein transferase activity (GO:0004842); negative regulation of cell cycle (GO:0045786); nucleus (GO:0005634)